pentanoate + ATP + CoA = pentanoyl-CoA + ADP + phosphate
Rhea reaction RHEA:87547

Left side:
- pentanoate [valerate]: CHEBI:31011; formula C5H9O2, charge -1; SMILES CCCCC(=O)[O-]
- ATP [ATP(4−)]: CHEBI:30616; formula C10H12N5O13P3, charge -4; SMILES Nc1ncnc2c1ncn2[C@@H]1O[C@H](COP(=O)([O-])OP(=O)([O-])OP(=O)([O-])[O-])[C@@H](O)[C@H]1O
- CoA [coenzyme A(4−)]: CHEBI:57287; formula C21H32N7O16P3S, charge -4; SMILES CC(C)(COP(=O)([O-])OP(=O)([O-])OC[C@H]1O[C@@H](n2cnc3c(N)ncnc32)[C@H](O)[C@@H]1OP(=O)([O-])[O-])[C@@H](O)C(=O)NCCC(=O)NCCS
Right side:
- pentanoyl-CoA [pentanoyl-CoA(4−)]: CHEBI:57389; formula C26H40N7O17P3S, charge -4; SMILES CCCCC(=O)SCCNC(=O)CCNC(=O)[C@H](O)C(C)(C)COP(=O)([O-])OP(=O)([O-])OC[C@H]1O[C@@H](n2cnc3c(N)ncnc32)[C@H](O)[C@@H]1OP(=O)([O-])[O-]
- ADP [ADP(3−)]: CHEBI:456216; formula C10H12N5O10P2, charge -3; SMILES Nc1ncnc2c1ncn2[C@@H]1O[C@H](COP(=O)([O-])OP(=O)([O-])[O-])[C@@H](O)[C@H]1O
- phosphate [hydrogenphosphate]: CHEBI:43474; formula HO4P, charge -2; SMILES O=P([O-])([O-])O
Status: approved, chemically balanced.

Enzymes curated in Swiss-Prot (2 proteins, 1 organisms):
- Pyrococcus furiosus (strain ATCC 43587 / DSM 3638 / JCM 8422 / Vc1): acdBI, Acyl-CoA synthetase [ADP-forming] I subunit beta (E7FHP1; experimental; PMID:9119024); acdAI, Acyl-CoA synthetase [ADP-forming] I subunit alpha (E7FI45; experimental; PMID:9119024)

Literature: PMID:9119024
